MNXR162042: Phospholipid: diacylglycerol acyltransferase (16:0/14:0/16:0)

Reaction: 1,2-Diacyl-sn-glycerol(16:0/14:0) + Phosphatidylethanolamine(18:2(9Z,12Z)/16:0) = 1-18:2(9Z,12Z)-2-lysophosphatidylethanolamine + Triacylglycerol (16:0/14:0/16:0)
Not balanced or not checked.
Compounds:
- 1,2-Diacyl-sn-glycerol(16:0/14:0) (MNXM1091510; biggM:12dgr160140)
- Phosphatidylethanolamine(18:2(9Z,12Z)/16:0) (MNXM1093889; biggM:pe182n6160)
- 1-18:2(9Z,12Z)-2-lysophosphatidylethanolamine (MNXM1091656; biggM:1agpe182)
- Triacylglycerol (16:0/14:0/16:0) (MNXM1094172; biggM:tag160140160)

The same reaction in each source database:
- BiGG PLDAGAT_PALM_MYRS_PALM_PE_16_c (Phospholipid: diacylglycerol acyltransferase (16:0/14:0/16:0)): 1-18:2(9Z,12Z)-2-lysophosphatidylethanolamine + Triacylglycerol (16:0/14:0/16:0) = 1,2-Diacyl-sn-glycerol(16:0/14:0) + Phosphatidylethanolamine(18:2(9Z,12Z)/16:0)
